Organism: Homo sapiens
Source: CORUM
Cell line: umbilical cord blood
Purification: x-ray crystallography
Reference: PMID 881729

Subunits (2):
- HBA1 (hemoglobin subunit alpha 1): Hemoglobin subunit alpha; 2 copies
- HBG2 (hemoglobin subunit gamma 2): Hemoglobin subunit gamma-2; 2 copies

Complex: HBA1-HBG2 complex
Synonyms: HBA1-HBG-T2; Fetal deoxyhemoglobin complex
Functions: hemoglobin complex; carbon dioxide transport; oxygen transport
